# Globoside
KEGG compound C03272
Also called: Globoside I; N-Acetyl-galactosaminyl-1,3-D-galactosyl-1,4-D-galactosyl-1,4-D-glucosylceramide; N-Acetyl-D-galactosaminyl-1,3-D-galactosyl-1,4-D-galactosyl-1,4-D-glucosylceramide

Properties:
Formula: C45H79N2O23R

Reactions:
UDP-N-acetyl-D-galactosamine + Globoside <=> UDP + N-Acetyl-D-galactosaminyl-N-acetyl-D-galactosaminyl-1,3-D-galactosyl-1,4-D-galactosyl-1,4-D-glucosylceramide (R04182, EC 2.4.1.88)
Globoside + N-Acetyl-D-galactosamine <=> N-Acetyl-D-galactosaminyl-N-acetyl-D-galactosaminyl-1,3-D-galactosyl-1,4-D-galactosyl-1,4-D-glucosylceramide + H2O (R04183, EC 3.2.1.49)
alpha-D-Galactosyl-(1->4)-beta-D-galactosyl-(1->4)-beta-D-glucosyl-(1<->1)-ceramide + N-Acetyl-D-galactosamine <=> Globoside + H2O (R04184, EC 3.2.1.52)
UDP-N-acetyl-D-galactosamine + alpha-D-Galactosyl-(1->4)-beta-D-galactosyl-(1->4)-beta-D-glucosyl-(1<->1)-ceramide <=> UDP + Globoside (R05631, EC 2.4.1.79)

Pathways:
Sphingolipid metabolism (map00600)

Networks:
Sphingolipid degradation (nt06014)
Blood group carbohydrate antigen biosynthesis (nt06035)
Lysosome (nt06551)

Comment:
Generic compound in reaction hierarchy
Same as: G00094

Cross-references:
CAS: 11034-93-8
PubChem: 6133
ChEBI: 177780 18259
